SPIKE map: MAPK signaling (part 3 of 3)

Organism: Homo sapiens

When extracellular growth factors, ligands or cytokines bind to cell-surface receptors, conformational changes occur in these receptors altering the intracellular signaling potential of these proteins. Some of these changes may lead to the activation of Ras. Ras is a master regulator of intracellular signaling cascades and it promotes the activation of MAPK (mitogen-activated protein kinase) cascades. MAPK cascades are triple kinase pathways that include a MKKK (MAPK kinase kinase), a MKK (MAPK kinase) and a terminal MAPK A well characterized MKKK is Raf-1, that binds directly to activated GTP-bound Ras. Raf-1 binding to Ras results in post-translational modifications of Raf-1, ultimately leading to full kinase activation. Once fully activated, Raf-1 phosphorylates and activates MKK1 or MKK2 that posphorylates ERK (ERK = extracellular signal regulated kinase). The other two major MAPK cascades (besides the Raf–MKK–ERK mentioned above), are those of the Rac-MEKK-JNK (JNK = c-Jun N-terminal kinase) and Rac-MEKK-p38 MAPK Additional Important stimuli that can activate JNK and p38 MAPK cascades are cell ‘stress’ due to the accumulation of ROS (reactive oxygen species), hyperosmolarity, genotoxicity or dysfunction of the endoplasmic reticulum. Binding of apoptosis-triggering ligands like FASLG and TNF might also activated the MAPK cascade through different MKKKs. Fully activated ERK, JNK and p38 MAPK has a variety of substrates at the plasma membrane, in the cytosol and in the nucleus that regulate important aspects of cell physiology.

260. Regulation_of_RHOA_on_PAK4_using_Physical Interaction (conformational transition): NonActive_PAK4 => Active_PAK4
   catalyst: Active_RHOA
261. Regulation_of_RHOA_on_PAK1_using_Physical Interaction (conformational transition): NonActive_PAK1 => Active_PAK1
   catalyst: Active_RHOA
262. Regulation_of_RHOA_on_PAK2_using_Physical Interaction (conformational transition): NonActive_PAK2 => Active_PAK2
   catalyst: Active_RHOA
263. Regulation_of_RHOA_on_PAK6_using_Physical Interaction (conformational transition): NonActive_PAK6 => Active_PAK6
   catalyst: Active_RHOA
264. Regulation_of_RHOA_on_PAK3_using_Physical Interaction (conformational transition): NonActive_PAK3 => Active_PAK3
   catalyst: Active_RHOA
265. Regulation_of_RAC3_on_PAK7_using_Physical Interaction (conformational transition): NonActive_PAK7 => Active_PAK7
   catalyst: Active_RAC3
266. Regulation_of_RAC3_on_PAK4_using_Physical Interaction (conformational transition): NonActive_PAK4 => Active_PAK4
   catalyst: Active_RAC3
267. Regulation_of_RAC3_on_PAK1_using_Physical Interaction (conformational transition): NonActive_PAK1 => Active_PAK1
   catalyst: Active_RAC3
268. Regulation_of_RAC3_on_PAK2_using_Physical Interaction (conformational transition): NonActive_PAK2 => Active_PAK2
   catalyst: Active_RAC3
269. Regulation_of_RAC3_on_PAK6_using_Physical Interaction (conformational transition): NonActive_PAK6 => Active_PAK6
   catalyst: Active_RAC3
270. Regulation_of_RAC3_on_PAK3_using_Physical Interaction (conformational transition): NonActive_PAK3 => Active_PAK3
   catalyst: Active_RAC3
271. Regulation_of_RAC2_on_PAK7_using_Physical Interaction (conformational transition): NonActive_PAK7 => Active_PAK7
   catalyst: Active_RAC2
272. Regulation_of_RAC2_on_PAK4_using_Physical Interaction (conformational transition): NonActive_PAK4 => Active_PAK4
   catalyst: Active_RAC2
273. Regulation_of_RAC2_on_PAK1_using_Physical Interaction (conformational transition): NonActive_PAK1 => Active_PAK1
   catalyst: Active_RAC2
274. Regulation_of_RAC2_on_PAK2_using_Physical Interaction (conformational transition): NonActive_PAK2 => Active_PAK2
   catalyst: Active_RAC2
275. Regulation_of_RAC2_on_PAK6_using_Physical Interaction (conformational transition): NonActive_PAK6 => Active_PAK6
   catalyst: Active_RAC2
276. Regulation_of_RAC2_on_PAK3_using_Physical Interaction (conformational transition): NonActive_PAK3 => Active_PAK3
   catalyst: Active_RAC2
277. Regulation_of_CDC42_on_PAK7_using_Physical Interaction (conformational transition): NonActive_PAK7 => Active_PAK7
   catalyst: Active_CDC42
278. Regulation_of_CDC42_on_PAK4_using_Physical Interaction (conformational transition): NonActive_PAK4 => Active_PAK4
   catalyst: Active_CDC42
279. Regulation_of_CDC42_on_PAK1_using_Physical Interaction (conformational transition): NonActive_PAK1 => Active_PAK1
   catalyst: Active_CDC42
280. Regulation_of_CDC42_on_PAK2_using_Physical Interaction (conformational transition): NonActive_PAK2 => Active_PAK2
   catalyst: Active_CDC42
281. Regulation_of_CDC42_on_PAK6_using_Physical Interaction (conformational transition): NonActive_PAK6 => Active_PAK6
   catalyst: Active_CDC42
282. Regulation_of_CDC42_on_PAK3_using_Physical Interaction (conformational transition): NonActive_PAK3 => Active_PAK3
   catalyst: Active_CDC42
283. Regulation_of_RAC1_on_PAK7_using_Physical Interaction (conformational transition): NonActive_PAK7 => Active_PAK7
   catalyst: Active_RAC1
284. Regulation_of_RAC1_on_PAK4_using_Physical Interaction (conformational transition): NonActive_PAK4 => Active_PAK4
   catalyst: Active_RAC1
285. Regulation_of_RAC1_on_PAK1_using_Physical Interaction (conformational transition): NonActive_PAK1 => Active_PAK1
   catalyst: Active_RAC1
286. Regulation_of_RAC1_on_PAK2_using_Physical Interaction (conformational transition): NonActive_PAK2 => Active_PAK2
   catalyst: Active_RAC1
287. Regulation_of_RAC1_on_PAK6_using_Physical Interaction (conformational transition): NonActive_PAK6 => Active_PAK6
   catalyst: Active_RAC1
288. Regulation_of_RAC1_on_PAK3_using_Physical Interaction (conformational transition): NonActive_PAK3 => Active_PAK3
   catalyst: Active_RAC1
289. Regulation_of_RHOD_on_PAK7_using_Physical Interaction (conformational transition): NonActive_PAK7 => Active_PAK7
   catalyst: Active_RHOD
290. Regulation_of_RHOD_on_PAK4_using_Physical Interaction (conformational transition): NonActive_PAK4 => Active_PAK4
   catalyst: Active_RHOD
291. Regulation_of_RHOD_on_PAK1_using_Physical Interaction (conformational transition): NonActive_PAK1 => Active_PAK1
   catalyst: Active_RHOD
292. Regulation_of_RHOD_on_PAK2_using_Physical Interaction (conformational transition): NonActive_PAK2 => Active_PAK2
   catalyst: Active_RHOD
293. Regulation_of_RHOD_on_PAK6_using_Physical Interaction (conformational transition): NonActive_PAK6 => Active_PAK6
   catalyst: Active_RHOD
294. Regulation_of_RHOD_on_PAK3_using_Physical Interaction (conformational transition): NonActive_PAK3 => Active_PAK3
   catalyst: Active_RHOD
295. Regulation_of_RHOU_on_PAK7_using_Physical Interaction (conformational transition): NonActive_PAK7 => Active_PAK7
   catalyst: Active_RHOU
296. Regulation_of_RHOU_on_PAK4_using_Physical Interaction (conformational transition): NonActive_PAK4 => Active_PAK4
   catalyst: Active_RHOU
297. Regulation_of_RHOU_on_PAK1_using_Physical Interaction (conformational transition): NonActive_PAK1 => Active_PAK1
   catalyst: Active_RHOU
298. Regulation_of_RHOU_on_PAK2_using_Physical Interaction (conformational transition): NonActive_PAK2 => Active_PAK2
   catalyst: Active_RHOU
299. Regulation_of_RHOU_on_PAK6_using_Physical Interaction (conformational transition): NonActive_PAK6 => Active_PAK6
   catalyst: Active_RHOU
300. Regulation_of_RHOU_on_PAK3_using_Physical Interaction (conformational transition): NonActive_PAK3 => Active_PAK3
   catalyst: Active_RHOU
301. Regulation_of_RHOV_on_PAK7_using_Physical Interaction (conformational transition): NonActive_PAK7 => Active_PAK7
   catalyst: Active_RHOV
302. Regulation_of_RHOV_on_PAK4_using_Physical Interaction (conformational transition): NonActive_PAK4 => Active_PAK4
   catalyst: Active_RHOV
303. Regulation_of_RHOV_on_PAK1_using_Physical Interaction (conformational transition): NonActive_PAK1 => Active_PAK1
   catalyst: Active_RHOV
304. Regulation_of_RHOV_on_PAK2_using_Physical Interaction (conformational transition): NonActive_PAK2 => Active_PAK2
   catalyst: Active_RHOV
305. Regulation_of_RHOV_on_PAK6_using_Physical Interaction (conformational transition): NonActive_PAK6 => Active_PAK6
   catalyst: Active_RHOV
306. Regulation_of_RHOV_on_PAK3_using_Physical Interaction (conformational transition): NonActive_PAK3 => Active_PAK3
   catalyst: Active_RHOV
307. Regulation_of_RHOC_on_PAK7_using_Physical Interaction (conformational transition): NonActive_PAK7 => Active_PAK7
   catalyst: Active_RHOC
308. Regulation_of_RHOC_on_PAK4_using_Physical Interaction (conformational transition): NonActive_PAK4 => Active_PAK4
   catalyst: Active_RHOC
309. Regulation_of_RHOC_on_PAK1_using_Physical Interaction (conformational transition): NonActive_PAK1 => Active_PAK1
   catalyst: Active_RHOC
310. Regulation_of_RHOC_on_PAK2_using_Physical Interaction (conformational transition): NonActive_PAK2 => Active_PAK2
   catalyst: Active_RHOC
311. Regulation_of_RHOC_on_PAK6_using_Physical Interaction (conformational transition): NonActive_PAK6 => Active_PAK6
   catalyst: Active_RHOC
312. Regulation_of_RHOC_on_PAK3_using_Physical Interaction (conformational transition): NonActive_PAK3 => Active_PAK3
   catalyst: Active_RHOC
313. Regulation_of_RHOJ_on_PAK7_using_Physical Interaction (conformational transition): NonActive_PAK7 => Active_PAK7
   catalyst: Active_RHOJ
314. Regulation_of_RHOJ_on_PAK4_using_Physical Interaction (conformational transition): NonActive_PAK4 => Active_PAK4
   catalyst: Active_RHOJ
315. Regulation_of_RHOJ_on_PAK1_using_Physical Interaction (conformational transition): NonActive_PAK1 => Active_PAK1
   catalyst: Active_RHOJ
316. Regulation_of_RHOJ_on_PAK2_using_Physical Interaction (conformational transition): NonActive_PAK2 => Active_PAK2
   catalyst: Active_RHOJ
317. Regulation_of_RHOJ_on_PAK6_using_Physical Interaction (conformational transition): NonActive_PAK6 => Active_PAK6
   catalyst: Active_RHOJ
318. Regulation_of_RHOJ_on_PAK3_using_Physical Interaction (conformational transition): NonActive_PAK3 => Active_PAK3
   catalyst: Active_RHOJ
319. Regulation_of_RHOT2_on_PAK7_using_Physical Interaction (conformational transition): NonActive_PAK7 => Active_PAK7
   catalyst: Active_RHOT2
320. Regulation_of_RHOT2_on_PAK4_using_Physical Interaction (conformational transition): NonActive_PAK4 => Active_PAK4
   catalyst: Active_RHOT2
321. Regulation_of_RHOT2_on_PAK1_using_Physical Interaction (conformational transition): NonActive_PAK1 => Active_PAK1
   catalyst: Active_RHOT2
322. Regulation_of_RHOT2_on_PAK2_using_Physical Interaction (conformational transition): NonActive_PAK2 => Active_PAK2
   catalyst: Active_RHOT2
323. Regulation_of_RHOT2_on_PAK6_using_Physical Interaction (conformational transition): NonActive_PAK6 => Active_PAK6
   catalyst: Active_RHOT2
324. Regulation_of_RHOT2_on_PAK3_using_Physical Interaction (conformational transition): NonActive_PAK3 => Active_PAK3
   catalyst: Active_RHOT2
325. Regulation_of_RHOB_on_PAK7_using_Physical Interaction (conformational transition): NonActive_PAK7 => Active_PAK7
   catalyst: Active_RHOB
326. Regulation_of_RHOB_on_PAK4_using_Physical Interaction (conformational transition): NonActive_PAK4 => Active_PAK4
   catalyst: Active_RHOB
327. Regulation_of_RHOB_on_PAK1_using_Physical Interaction (conformational transition): NonActive_PAK1 => Active_PAK1
   catalyst: Active_RHOB
328. Regulation_of_RHOB_on_PAK2_using_Physical Interaction (conformational transition): NonActive_PAK2 => Active_PAK2
   catalyst: Active_RHOB
329. Regulation_of_RHOB_on_PAK6_using_Physical Interaction (conformational transition): NonActive_PAK6 => Active_PAK6
   catalyst: Active_RHOB
330. Regulation_of_RHOB_on_PAK3_using_Physical Interaction (conformational transition): NonActive_PAK3 => Active_PAK3
   catalyst: Active_RHOB
331. Regulation_of_RND2_on_PAK7_using_Physical Interaction (conformational transition): NonActive_PAK7 => Active_PAK7
   catalyst: Active_RND2
332. Regulation_of_RND2_on_PAK4_using_Physical Interaction (conformational transition): NonActive_PAK4 => Active_PAK4
   catalyst: Active_RND2
333. Regulation_of_RND2_on_PAK1_using_Physical Interaction (conformational transition): NonActive_PAK1 => Active_PAK1
   catalyst: Active_RND2
334. Regulation_of_RND2_on_PAK2_using_Physical Interaction (conformational transition): NonActive_PAK2 => Active_PAK2
   catalyst: Active_RND2
335. Regulation_of_RND2_on_PAK6_using_Physical Interaction (conformational transition): NonActive_PAK6 => Active_PAK6
   catalyst: Active_RND2
336. Regulation_of_RND2_on_PAK3_using_Physical Interaction (conformational transition): NonActive_PAK3 => Active_PAK3
   catalyst: Active_RND2
337. Regulation_of_RHOG_on_PAK7_using_Physical Interaction (conformational transition): NonActive_PAK7 => Active_PAK7
   catalyst: Active_RHOG
338. Regulation_of_RHOG_on_PAK4_using_Physical Interaction (conformational transition): NonActive_PAK4 => Active_PAK4
   catalyst: Active_RHOG
339. Regulation_of_RHOG_on_PAK1_using_Physical Interaction (conformational transition): NonActive_PAK1 => Active_PAK1
   catalyst: Active_RHOG
340. Regulation_of_RHOG_on_PAK2_using_Physical Interaction (conformational transition): NonActive_PAK2 => Active_PAK2
   catalyst: Active_RHOG
341. Regulation_of_RHOG_on_PAK6_using_Physical Interaction (conformational transition): NonActive_PAK6 => Active_PAK6
   catalyst: Active_RHOG
342. Regulation_of_RHOG_on_PAK3_using_Physical Interaction (conformational transition): NonActive_PAK3 => Active_PAK3
   catalyst: Active_RHOG
343. Regulation_of_RND1_on_PAK7_using_Physical Interaction (conformational transition): NonActive_PAK7 => Active_PAK7
   catalyst: Active_RND1
344. Regulation_of_RND1_on_PAK4_using_Physical Interaction (conformational transition): NonActive_PAK4 => Active_PAK4
   catalyst: Active_RND1
345. Regulation_of_RND1_on_PAK1_using_Physical Interaction (conformational transition): NonActive_PAK1 => Active_PAK1
   catalyst: Active_RND1
346. Regulation_of_RND1_on_PAK2_using_Physical Interaction (conformational transition): NonActive_PAK2 => Active_PAK2
   catalyst: Active_RND1
347. Regulation_of_RND1_on_PAK6_using_Physical Interaction (conformational transition): NonActive_PAK6 => Active_PAK6
   catalyst: Active_RND1
348. Regulation_of_RND1_on_PAK3_using_Physical Interaction (conformational transition): NonActive_PAK3 => Active_PAK3
   catalyst: Active_RND1
349. Regulation_of_RND3_on_PAK7_using_Physical Interaction (conformational transition): NonActive_PAK7 => Active_PAK7
   catalyst: Active_RND3
350. Regulation_of_RND3_on_PAK4_using_Physical Interaction (conformational transition): NonActive_PAK4 => Active_PAK4
   catalyst: Active_RND3
351. Regulation_of_RND3_on_PAK1_using_Physical Interaction (conformational transition): NonActive_PAK1 => Active_PAK1
   catalyst: Active_RND3
352. Regulation_of_RND3_on_PAK2_using_Physical Interaction (conformational transition): NonActive_PAK2 => Active_PAK2
   catalyst: Active_RND3
353. Regulation_of_RND3_on_PAK6_using_Physical Interaction (conformational transition): NonActive_PAK6 => Active_PAK6
   catalyst: Active_RND3
354. Regulation_of_RND3_on_PAK3_using_Physical Interaction (conformational transition): NonActive_PAK3 => Active_PAK3
   catalyst: Active_RND3
355. Regulation_of_RHOQ_on_PAK7_using_Physical Interaction (conformational transition): NonActive_PAK7 => Active_PAK7
   catalyst: Active_RHOQ
356. Regulation_of_RHOQ_on_PAK4_using_Physical Interaction (conformational transition): NonActive_PAK4 => Active_PAK4
   catalyst: Active_RHOQ
357. Regulation_of_RHOQ_on_PAK1_using_Physical Interaction (conformational transition): NonActive_PAK1 => Active_PAK1
   catalyst: Active_RHOQ
358. Regulation_of_RHOQ_on_PAK2_using_Physical Interaction (conformational transition): NonActive_PAK2 => Active_PAK2
   catalyst: Active_RHOQ
359. Regulation_of_RHOQ_on_PAK6_using_Physical Interaction (conformational transition): NonActive_PAK6 => Active_PAK6
   catalyst: Active_RHOQ
360. Regulation_of_RHOQ_on_PAK3_using_Physical Interaction (conformational transition): NonActive_PAK3 => Active_PAK3
   catalyst: Active_RHOQ
361. Regulation_of_RHOF_on_PAK7_using_Physical Interaction (conformational transition): NonActive_PAK7 => Active_PAK7
   catalyst: Active_RHOF
362. Regulation_of_RHOF_on_PAK4_using_Physical Interaction (conformational transition): NonActive_PAK4 => Active_PAK4
   catalyst: Active_RHOF
363. Regulation_of_RHOF_on_PAK1_using_Physical Interaction (conformational transition): NonActive_PAK1 => Active_PAK1
   catalyst: Active_RHOF
364. Regulation_of_RHOF_on_PAK2_using_Physical Interaction (conformational transition): NonActive_PAK2 => Active_PAK2
   catalyst: Active_RHOF
365. Regulation_of_RHOF_on_PAK6_using_Physical Interaction (conformational transition): NonActive_PAK6 => Active_PAK6
   catalyst: Active_RHOF
366. Regulation_of_RHOF_on_PAK3_using_Physical Interaction (conformational transition): NonActive_PAK3 => Active_PAK3
   catalyst: Active_RHOF
367. Regulation_of_NGF_on_NTRK2_using_Physical Interaction (conformational transition): NonActive_NTRK2 => Active_NTRK2
   catalyst: Active_NGF
368. Regulation_of_NGF_on_NTRK1_using_Physical Interaction (conformational transition): NonActive_NTRK1 => Active_NTRK1
   catalyst: Active_NGF
369. Regulation_of_NGF_on_NTRK3_using_Physical Interaction (conformational transition): NonActive_NTRK3 => Active_NTRK3
   catalyst: Active_NGF
370. Regulation_of_NTF3_on_NTRK2_using_Physical Interaction (conformational transition): NonActive_NTRK2 => Active_NTRK2
   catalyst: Active_NTF3
371. Regulation_of_NTF3_on_NTRK1_using_Physical Interaction (conformational transition): NonActive_NTRK1 => Active_NTRK1
   catalyst: Active_NTF3
372. Regulation_of_NTF3_on_NTRK3_using_Physical Interaction (conformational transition): NonActive_NTRK3 => Active_NTRK3
   catalyst: Active_NTF3
373. Regulation_of_NTF4_on_NTRK2_using_Physical Interaction (conformational transition): NonActive_NTRK2 => Active_NTRK2
   catalyst: Active_NTF4
374. Regulation_of_NTF4_on_NTRK1_using_Physical Interaction (conformational transition): NonActive_NTRK1 => Active_NTRK1
   catalyst: Active_NTF4
375. Regulation_of_NTF4_on_NTRK3_using_Physical Interaction (conformational transition): NonActive_NTRK3 => Active_NTRK3
   catalyst: Active_NTF4
376. Regulation_of_BDNF_on_NTRK2_using_Physical Interaction (conformational transition): NonActive_NTRK2 => Active_NTRK2
   catalyst: Active_BDNF
377. Regulation_of_BDNF_on_NTRK1_using_Physical Interaction (conformational transition): NonActive_NTRK1 => Active_NTRK1
   catalyst: Active_BDNF
378. Regulation_of_BDNF_on_NTRK3_using_Physical Interaction (conformational transition): NonActive_NTRK3 => Active_NTRK3
   catalyst: Active_BDNF
379. Regulation_of_MAP2K1_on_MAPK1_using_Phosphorylation (phosphorylation): NonActive_MAPK1 => Active_MAPK1
   catalyst: Active_MAP2K1
380. Regulation_of_MAP2K1_on_MAPK3_using_Phosphorylation (phosphorylation): NonActive_MAPK3 => Active_MAPK3
   catalyst: Active_MAP2K1
381. Regulation_of_MAP2K1_on_MAPK4_using_Phosphorylation (phosphorylation): NonActive_MAPK4 => Active_MAPK4
   catalyst: Active_MAP2K1
382. Regulation_of_MAP2K1_on_MAPK6_using_Phosphorylation (phosphorylation): NonActive_MAPK6 => Active_MAPK6
   catalyst: Active_MAP2K1
383. Regulation_of_MAP2K1_on_MAPK7_using_Phosphorylation (phosphorylation): NonActive_MAPK7 => Active_MAPK7
   catalyst: Active_MAP2K1
384. Regulation_of_MAP2K2_on_MAPK1_using_Phosphorylation (phosphorylation): NonActive_MAPK1 => Active_MAPK1
   catalyst: Active_MAP2K2
385. Regulation_of_MAP2K2_on_MAPK3_using_Phosphorylation (phosphorylation): NonActive_MAPK3 => Active_MAPK3
   catalyst: Active_MAP2K2
386. Regulation_of_MAP2K2_on_MAPK4_using_Phosphorylation (phosphorylation): NonActive_MAPK4 => Active_MAPK4
   catalyst: Active_MAP2K2
387. Regulation_of_MAP2K2_on_MAPK6_using_Phosphorylation (phosphorylation): NonActive_MAPK6 => Active_MAPK6
   catalyst: Active_MAP2K2
388. Regulation_of_MAP2K2_on_MAPK7_using_Phosphorylation (phosphorylation): NonActive_MAPK7 => Active_MAPK7
   catalyst: Active_MAP2K2
389. Regulation_of_TGFB2_on_ACVR1B_using_Physical Interaction (conformational transition): NonActive_ACVR1B => Active_ACVR1B
   catalyst: Active_TGFB2
390. Regulation_of_TGFB2_on_TGFBR1_using_Physical Interaction (conformational transition): NonActive_TGFBR1 => Active_TGFBR1
   catalyst: Active_TGFB2
391. Regulation_of_TGFB2_on_TGFBR3_using_Physical Interaction (conformational transition): NonActive_TGFBR3 => Active_TGFBR3
   catalyst: Active_TGFB2
392. Regulation_of_TGFB2_on_ACVR1_using_Physical Interaction (conformational transition): NonActive_ACVR1 => Active_ACVR1
   catalyst: Active_TGFB2
393. Regulation_of_TGFB2_on_ACVR1C_using_Physical Interaction (conformational transition): NonActive_ACVR1C => Active_ACVR1C
   catalyst: Active_TGFB2
394. Regulation_of_TGFB2_on_TGFBR2_using_Physical Interaction (conformational transition): NonActive_TGFBR2 => Active_TGFBR2
   catalyst: Active_TGFB2
395. Regulation_of_TGFB1_on_ACVR1B_using_Physical Interaction (conformational transition): NonActive_ACVR1B => Active_ACVR1B
   catalyst: Active_TGFB1
396. Regulation_of_TGFB1_on_TGFBR1_using_Physical Interaction (conformational transition): NonActive_TGFBR1 => Active_TGFBR1
   catalyst: Active_TGFB1
397. Regulation_of_TGFB1_on_TGFBR3_using_Physical Interaction (conformational transition): NonActive_TGFBR3 => Active_TGFBR3
   catalyst: Active_TGFB1
398. Regulation_of_TGFB1_on_ACVR1_using_Physical Interaction (conformational transition): NonActive_ACVR1 => Active_ACVR1
   catalyst: Active_TGFB1
399. Regulation_of_TGFB1_on_ACVR1C_using_Physical Interaction (conformational transition): NonActive_ACVR1C => Active_ACVR1C
   catalyst: Active_TGFB1
400. Regulation_of_TGFB1_on_TGFBR2_using_Physical Interaction (conformational transition): NonActive_TGFBR2 => Active_TGFBR2
   catalyst: Active_TGFB1
401. Regulation_of_TGFB3_on_ACVR1B_using_Physical Interaction (conformational transition): NonActive_ACVR1B => Active_ACVR1B
   catalyst: Active_TGFB3
402. Regulation_of_TGFB3_on_TGFBR1_using_Physical Interaction (conformational transition): NonActive_TGFBR1 => Active_TGFBR1
   catalyst: Active_TGFB3
403. Regulation_of_TGFB3_on_TGFBR3_using_Physical Interaction (conformational transition): NonActive_TGFBR3 => Active_TGFBR3
   catalyst: Active_TGFB3
404. Regulation_of_TGFB3_on_ACVR1_using_Physical Interaction (conformational transition): NonActive_ACVR1 => Active_ACVR1
   catalyst: Active_TGFB3
405. Regulation_of_TGFB3_on_ACVR1C_using_Physical Interaction (conformational transition): NonActive_ACVR1C => Active_ACVR1C
   catalyst: Active_TGFB3
406. Regulation_of_TGFB3_on_TGFBR2_using_Physical Interaction (conformational transition): NonActive_TGFBR2 => Active_TGFBR2
   catalyst: Active_TGFB3
407. Regulation_of_MAPK8IP1_on_MAPK8_using_Physical Interaction (conformational transition): NonActive_MAPK8 => Active_MAPK8
   modifier: Active_MAPK8IP1
408. Regulation_of_MAPK8IP1_on_MAPK9_using_Physical Interaction (conformational transition): NonActive_MAPK9 => Active_MAPK9
   modifier: Active_MAPK8IP1
409. Regulation_of_MAPK8IP1_on_MAPK10_using_Physical Interaction (conformational transition): NonActive_MAPK10 => Active_MAPK10
   modifier: Active_MAPK8IP1
410. Regulation_of_MAPK8IP2_on_MAPK8_using_Physical Interaction (conformational transition): NonActive_MAPK8 => Active_MAPK8
   modifier: Active_MAPK8IP2
411. Regulation_of_MAPK8IP2_on_MAPK9_using_Physical Interaction (conformational transition): NonActive_MAPK9 => Active_MAPK9
   modifier: Active_MAPK8IP2
412. Regulation_of_MAPK8IP2_on_MAPK10_using_Physical Interaction (conformational transition): NonActive_MAPK10 => Active_MAPK10
   modifier: Active_MAPK8IP2
413. Regulation_of_STAT3_on_MAP2K5_using_Transcription Regulation (transcription): mRNA_MAP2K5 => NonActive_MAP2K5
   catalyst: Active_STAT3